cyanidin 3,7-diglucoside polyacylation biosynthesis (MetaCyc pathway)

3 reactions in ModelSEED biochemistry, ordered through shared intermediates.

1. Cyanidin 3,7-di-O-beta-D-glucoside + 1-O-4-hydroxybenzoyl-beta-D-glucose <=> D-Glucose + H+ + cyanidin 3-O-glucoside-7-O-(6-O-(p-hydroxybenzoyl)-glucoside)
  cyanidin 3,7-diglucoside acyltransferase, rxn46317
2. 1-O-4-hydroxybenzoyl-beta-D-glucose + cyanidin 3-O-glucoside-7-O-(6-O-(p-hydroxybenzoyl)-glucoside) <=> 4-Hydroxybenzoate + cyanidin 3-O-glucoside-7-O-(6-O-(4-O-(glucosyl)-oxybenzoyl)-glucoside)
  cyanidin 3-glucoside 7-O-(6-O-(p-hydroxybenzoyl)-glucoside glucosyltransferase, rxn44477
3. cyanidin 3-O-glucoside-7-O-(6-O-(4-O-(glucosyl)-oxybenzoyl)-glucoside) + 1-O-4-hydroxybenzoyl-beta-D-glucose <=> D-Glucose + H+ + cyanidin 3-O-glucoside-7-O-(6-O-(4-O-(6-O-(p-hydroxybenzoyl)-glucosyl)-oxybenzoyl)-glucoside)
  cyanidin 3-O-glucoside-7-O-(6-O-(4-O-(glucosyl)-oxybenzoyl)-glucoside) acyltransferase, rxn40596

Classes: Anthocyanin Biosynthesis; Flavonoid Biosynthesis; Phenylpropanoid Derivative Biosynthesis; Secondary Metabolite Biosynthesis